UMP biosynthesis via salvage pathway in Rhizobium johnstonii (strain DSM 114642 / LMG 32736 / 3841) (Rhizobium leguminosarum bv. viciae)

Class: Pyrimidine metabolism

Sub-pathway: UMP from uracil
Step 1 of 1: Uracil phosphoribosyltransferase, gene upp (RL0205), UniProt Q1MMV8, EC 2.4.2.9
  UMP + diphosphate = 5-phospho-alpha-D-ribose 1-diphosphate + uracil [RHEA:13017]
  Cofactors: Mg(2+)
  Regulation: Allosterically activated by GTP.
  Evidence for the pathway: by sequence model
